Reaction: N-Acetyl-D-glucosamine 6-phosphate <-> N-Acetyl-D-mannosamine 6-phosphate (SABIO-RK)